Level of organisation: Organ
Organ: male reproductive system
Component: object male reproductive organ (UBERON:0003135), action morphological change
Upstream events: Decrease, circulating testosterone levels
Downstream events: decreased, Fertility
Taxa (evidence): human (moderate), rat (high)

Name: Malformation, Male reproductive tract
Key event 348, AOP-Wiki

Part of:
- PPARα activation in utero leading to impaired fertility in males (AOP 18, as adverse outcome)

How it works:
Biological state
Male reproductive tract malformations (congenital malformation of male genitalia) comprise any physical abnormality of the male internal or external genitalia present at birth. Some result from excessive or deficient androgen effect, others result from teratogenic effects, or are associated with anomalies of other parts of the body in a recognizable pattern (i.e., a syndrome). The cause of many of these birth defects is unknown.
Hypospadias is a defect of the urogenital system, a malformation in which the urethra opens on the underside of the penis instead of the tip. It results from an incomplete closure of the urethral folds, leaving a split on the penis (Kalfa, Philibert, and Sultan 2009). When the urethra opens to the glans or corona of the penis, it is called distal, whereas opening to the shaft or penoscrotal area defines hypospadias as proximal. Androgens regulate the masculinization of external genitalia. Therefore any defects in androgen biosynthesis, metabolism or action during foetal development can cause hypospadias. Gene defects causing disorders of testicular differentiation, conversion of testosterone to dihydrotestosterone or mutations in the androgen receptor can also result in hypospadias (Kalfa et al. 2008). In about 20% of patients with isolated hypospadias there are signs of endocrine abnormalities by the time of diagnosis (Rey et al. 2005). The majority of hypospadias are believed to have a multifactorial etiology, although a small percentage do result from single gene mutations (Baskin, Himes, and Colborn 2001). The only treatment of hypospadias is surgery, thus, prevention is imperative.
Biological compartments: reproductive system

How it is measured or detected:
Malformations are detected by macroscopically for any structural abnormality or pathological change. The Congenital malformation of the genitalia is a medical term referring to a broad category of conditions that for humans is classified by International Classification of Diseases (ICD) in chapter "Congenital malformations of genital organs" (Q50-Q56) e.g.Q54 Hypospadias, Q53 Undescended testicle. Hypospadias is usually diagnosed during the routine examination after birth. The hypospadias belongs to the category of "Congenital malformation of the genitalia" - a medical term referring to a broad category of conditions as classified in the International Classification of Diseases (ICD) in chapter "Congenital malformations of genital organs" (Q50-Q56) e.g. Q54 Hypospadias.
The anogenital distance (AGD) is a sexual dimorphism that results from the sex difference in foetal androgen (DHT) levels (Rhees et al., 1997). The AGD, the distance from the anus to the genitals, is widely used as biomarker of prenatal androgen exposure during a reproductive programming window (Wolf et al. 1999), (McIntyre, Barlow, and Foster 2001), (Macleod et al. 2010). The AGD is a marker of perineal growth and caudal migration of the genital tubercle. It is androgen-dependent in male rodents (Bowman et al. 2003). Measurement of AGD has also been proposed as a quantitative biomarker of foetal endocrine disruptor exposure in humans (Arbuckle et al. 2008), (Dean and Sharpe 2013). A longer (more “masculine”) AGD is typically associated with favourable health outcomes, while a shorter AGD is associated with adverse health outcomes. The AGD in males is approximately double that of females. Less is known about clinical correlates of AGD in females, although one study found that in women a longer AGD was associated with increased odds of multifollicular ovaries (Mendiola et al. 2012). The AGD is reflecting the prenatal hormonal milieu and in addition a biomarker for the risk of reproductive health problems linked to that early hormonal environment (Barrett et al. 2014). In animal studies, AGD measured from the genital tubercle to the anus is a sensitive marker of in utero exposure to androgens and anti-androgens, and is used extensively in animal reproductive toxicology studies (McIntyre, Barlow, and Foster 2001). AGD of each pup should be measured on at least one occasion from pre natal day postnatal day (PND) 0 through PND 4. Pup body weight should be collected on the day the AGD is measured and the AGD should be normalized to a measure of pup size, preferably the cube root of body weight (12). AGD is influenced by the body weight of the animal and therefore, this should be taken into account when evaluating the data (Gallavan et al, 1999). Body weight as a covariable may also be used (Howdeshell et al. 2007). Decreased AGD in male rats is a hallmark of exposure to antiandrogenic substances (Noriega et al, 2009; Christiansen et al, 2010). A statistically significant change in AGD that cannot be explained by the size of the animal indicates an adverse effect of exposure and should be considered in setting the NOAEL (OECD, 2008).
The extended one-generation in vivo reproductive toxicity study OECD TG 443 [1]is used to investigate adverse effects of chemical substances on fertility and developmental toxicity in the rat, in which AGD is measured.

Taxonomic applicability:
Hypospadias
Rodents (Gray et al. 2001) Human (Manson and Carr 2003) Wildlife species (Hayes et al. 2002)
AGD Across numerous species, including humans, AGD is longer in males compared to females; for review see (Barrett et al. 2014).

References:
Arbuckle, Tye E, Russ Hauser, Shanna H Swan, Catherine S Mao, Matthew P Longnecker, Katharina M Main, Robin M Whyatt, et al. 2008. “Meeting Report: Measuring Endocrine-Sensitive Endpoints within the First Years of Life.” Environmental Health Perspectives 116 (7) (July): 948–51. doi:10.1289/ehp.11226.
Barrett, Emily S, Lauren E Parlett, J Bruce Redmon, and Shanna H Swan. 2014. “Evidence for Sexually Dimorphic Associations between Maternal Characteristics and Anogenital Distance, a Marker of Reproductive Development.” American Journal of Epidemiology 179 (1) (January 1): 57–66. doi:10.1093/aje/kwt220.
Baskin, L S, K Himes, and T Colborn. 2001. “Hypospadias and Endocrine Disruption: Is There a Connection?” Environmental Health Perspectives 109 (11) (November): 1175–83.
Bowman, Christopher J, Norman J Barlow, Katie J Turner, Duncan G Wallace, and Paul M D Foster. 2003. “Effects of in Utero Exposure to Finasteride on Androgen-Dependent Reproductive Development in the Male Rat.” Toxicological Sciences : An Official Journal of the Society of Toxicology 74 (2) (August): 393–406. doi:10.1093/toxsci/kfg128.
Dean, Afshan, and Richard M Sharpe. 2013. “Clinical Review: Anogenital Distance or Digit Length Ratio as Measures of Fetal Androgen Exposure: Relationship to Male Reproductive Development and Its Disorders.” The Journal of Clinical Endocrinology and Metabolism 98 (6) (June): 2230–8. doi:10.1210/jc.2012-4057.
Gray, L E, J Ostby, J Furr, C J Wolf, C Lambright, L Parks, D N Veeramachaneni, et al. 2001. “Effects of Environmental Antiandrogens on Reproductive Development in Experimental Animals.” Human Reproduction Update 7 (3): 248–64.
Hayes, Tyrone B, Atif Collins, Melissa Lee, Magdelena Mendoza, Nigel Noriega, A Ali Stuart, and Aaron Vonk. 2002. “Hermaphroditic, Demasculinized Frogs after Exposure to the Herbicide Atrazine at Low Ecologically Relevant Doses.” Proceedings of the National Academy of Sciences of the United States of America 99 (8) (April 16): 5476–80. doi:10.1073/pnas.082121499.
Howdeshell, Kembra L, Johnathan Furr, Christy R Lambright, Cynthia V Rider, Vickie S Wilson, and L Earl Gray. 2007. “Cumulative Effects of Dibutyl Phthalate and Diethylhexyl Phthalate on Male Rat Reproductive Tract Development: Altered Fetal Steroid Hormones and Genes.” Toxicological Sciences : An Official Journal of the Society of Toxicology 99 (1) (September): 190–202. doi:10.1093/toxsci/kfm069.
Kalfa, Nicolas, Benchun Liu, Ophir Klein, Ming-Hsieh Wang, Mei Cao, and Laurence S Baskin. 2008. “Genomic Variants of ATF3 in Patients with Hypospadias.” The Journal of Urology 180 (5) (November): 2183–8; discussion 2188. doi:10.1016/j.juro.2008.07.066.
Kalfa, Nicolas, Pascal Philibert, and Charles Sultan. 2009. “Is Hypospadias a Genetic, Endocrine or Environmental Disease, or Still an Unexplained Malformation?” International Journal of Andrology 32 (3) (June): 187–97. doi:10.1111/j.1365-2605.2008.00899.x.
Macleod, D J, R M Sharpe, M Welsh, M Fisken, H M Scott, G R Hutchison, A J Drake, and S van den Driesche. 2010. “Androgen Action in the Masculinization Programming Window and Development of Male Reproductive Organs.” International Journal of Andrology 33 (2) (April): 279–87. doi:10.1111/j.1365-2605.2009.01005.x.
Manson, Jeanne M, and Michael C Carr. 2003. “Molecular Epidemiology of Hypospadias: Review of Genetic and Environmental Risk Factors.” Birth Defects Research. Part A, Clinical and Molecular Teratology 67 (10) (October): 825–36. doi:10.1002/bdra.10084.
McIntyre, B S, N J Barlow, and P M Foster. 2001. “Androgen-Mediated Development in Male Rat Offspring Exposed to Flutamide in Utero: Permanence and Correlation of Early Postnatal Changes in Anogenital Distance and Nipple Retention with Malformations in Androgen-Dependent Tissues.” Toxicological Sciences : An Official Journal of the Society of Toxicology 62 (2) (August): 236–49.
Mendiola, Jaime, Manuela Roca, Lidia Mínguez-Alarcón, Maria-Pilar Mira-Escolano, José J López-Espín, Emily S Barrett, Shanna H Swan, and Alberto M Torres-Cantero. 2012. “Anogenital Distance Is Related to Ovarian Follicular Number in Young Spanish Women: A Cross-Sectional Study.” Environmental Health : A Global Access Science Source 11 (January): 90. doi:10.1186/1476-069X-11-90.
OECD. 2012. Test No. 443: Extended One-Generation Reproductive Toxicity Study. OECD Guidelines for the Testing of Chemicals, Section 4. OECD Publishing. doi:10.1787/9789264185371-en.
Rey, Rodolfo A, Ethel Codner, Germán Iñíguez, Patricia Bedecarrás, Romina Trigo, Cecilia Okuma, Silvia Gottlieb, Ignacio Bergadá, Stella M Campo, and Fernando G Cassorla. 2005. “Low Risk of Impaired Testicular Sertoli and Leydig Cell Functions in Boys with Isolated Hypospadias.” The Journal of Clinical Endocrinology and Metabolism 90 (11) (November): 6035–40. doi:10.1210/jc.2005-1306.
Wolf, C., C. Lambright, P. Mann, M. Price, R. L. Cooper, J. Ostby, and L. E. Gray. 1999. “Administration of Potentially Antiandrogenic Pesticides (procymidone, Linuron, Iprodione, Chlozolinate, P,p’-DDE, and Ketoconazole) and Toxic Substances (dibutyl- and Diethylhexyl Phthalate, PCB 169, and Ethane Dimethane Sulphonate) during Sexual Differen.” Toxicology and Industrial Health 15 (1-2) (February 1): 94–118. doi:10.1177/074823379901500109.